A KEGG ortholog group

[Pathways]
Efferocytosis (map04148)

Name of this ortholog: XK-related protein 4/6/7
KEGG ortholog K26811
Symbol: XKR4_6_7

[Genes in model organisms]
Homo sapiens (human): XKR4, XKR6, XKR7
Mus musculus (house mouse): Xkr6, Xkr7, Xkr4
Drosophila melanogaster (fruit fly): CG32579
Caenorhabditis elegans (nematode): ced-8
Rattus norvegicus (rat): Xkr4, Xkr6, Xkr7
Danio rerio (zebrafish): xkr6a, xkr7a, xkr7b, xkr4, xkr6b

[Cross-references]
GO: 0017128
TC: 2.A.112.1

[References]
Suzuki J et al. Exposure of phosphatidylserine by Xk-related protein family members during apoptosis. J Biol Chem 289:30257-30267 (2014) PMID:25231987
